ymfA-ycfZ
Escherichia coli K-12 MG1655, RegulonDB 14.5

Location: 1180479-1181725, reverse strand
Promoter sequences: the transcription start is the capital letter

Genes in order:
1. ymfA (b1122): putative inner membrane protein YmfA
2. ycfZ (b1121): putative inner membrane protein YcfZ

Transcription units:
- ymfA, ycfZ. Weak evidence.
